Kinase: LCK (LCK proto-oncogene, Src family tyrosine kinase)
Organism: Homo sapiens
Source: PhosphoSitePlus kinase-substrate dataset
Notation: residue and position, then seven residues on each side, with modifiable residues in lower case

Substrates (49):
- ACP1 (acid phosphatase 1): Y132 QLIIEDPyyGNDsDF in LMWPc (in vivo); Y133 LIIEDPyyGNDsDFE in LMWPc (in vivo)
- ADAM15 (ADAM metallopeptidase domain 15): Y715 LVMLGASyWYRARLH in TM (in vitro)
- BTLA (B and T lymphocyte associated): Y257 ENKPGIVyASLNHsV (in vitro); Y226 LLSETGIyDNDPDLC (in vitro); Y282 VKEAPtEyASICVRS (in vitro); Y243 MQEGSEVySNPCLEE (in vitro)
- CBL (Cbl proto-oncogene): Y774 sENEDDGyDVPKPPV (in vivo); Y700 EGEEDtEyMtPssRP (in vivo); Y731 QQIDSCTyEAMyNIQ (in vivo)
- CCDC50 (coiled-coil domain containing 50): Y304 SSHkGFHyKH_____ (in vivo); Y279 tDGEDADytHFtNQQ (in vivo); Y217 MAEEkKAykkAkERE (in vivo)
- CD247 (CD247 molecule): Y142 GkGHDGLyQGLstAt in ITAM (in vitro)
- CD33 (CD33 molecule): Y340 EMDEELHyASLNFHG (in vivo)
- CD5 (CD5 molecule): Y453 AsHVDNEysQPPRNs (in vivo and in vitro); Y487 DNssDsDyDLHGAQR (in vivo and in vitro)
- CHN2 (chimerin 2): Y153 KMTTNPIyEHIGyAt (in vivo)
- DAPP1 (dual adaptor of phosphotyrosine and 3-phosphoinositides 1): Y139 kVEEPsIyEsVRVHT (in vivo and in vitro)
- DGKA (diacylglycerol kinase alpha): Y335 ILPPSSIyPSVLASG (in vivo and in vitro)
- ESR1 (estrogen receptor 1): Y537 CKNVVPLyDLLLEML (in vitro)
- EZR (ezrin): Y146 kEVHksGyLSsERLI in FERM_M (in vitro)
- FOXP3 (forkhead box P3): Y342 NMRPPFTyATLIRWA in Forkhead (in vivo and in vitro)
- G3BP1 (G3BP stress granule assembly factor 1): Y56 GkPADAVyGQkEIHR in NTF2 (in vivo and in vitro)
- IL2RB (interleukin 2 receptor subunit beta): Y418 LSGEDDAyCTFPSRD (in vitro); Y384 ACQVyFTyDPySEED (in vitro); Y381 EIEACQVyFTyDPyS (in vitro); Y536 LPLNTDAyLSLQELQ (in vitro); Y387 VyFTyDPySEEDPDE (in vitro)
- ITGB2 (integrin subunit beta 2): Y735 HLSDLREyRRFEkEK in Integrin_b_cyt (in vitro)
- ITK (IL2 inducible T cell kinase): Y512 RFVLDDQytsstGtk in PK_Tyr_Ser-Thr (in vivo and in vitro)
- LAX1 (lymphocyte transmembrane adaptor 1): Y373 SNEDSSDyENVLTAK in LAX (in vivo); Y193 SSEDSHDyVNVPTAE in LAX (in vivo); Y268 SSQISNDyVNMTGLD in LAX (in vivo); Y294 AFQCCRDyENVPAAD in LAX (in vivo)
- LCK (LCK proto-oncogene, Src family tyrosine kinase): Y394 RLIEDNEytAREGAk in PK_Tyr_Ser-Thr (in vivo and in vitro); Y505 FTAtEGQyQPQP___ (in vivo and in vitro)
- LCP2 (lymphocyte cytosolic protein 2): Y128 DGEDDGDyEsPNEEE (in vitro); Y145 PVEDDADyEPPPSND (in vitro); Y113 ssFEEDDyESPNDDQ (in vitro)
- MAPK14 (mitogen-activated protein kinase 14): Y323 DEPVADPyDQsFESR (in vitro)
- MAPK3 (mitogen-activated protein kinase 3): Y204 HtGFLtEyVAtRWyr in Pkinase (in vitro, mouse kinase)
- MED28 (mediator complex subunit 28): Y64 ASLVSQDyVNGTDQE in Med28 (in vivo and in vitro)
- NFKBIA (NFKB inhibitor alpha): Y42 DsMkDEEyEQMVkEL (in vivo and in vitro)
- PECAM1 (platelet and endothelial cell adhesion molecule 1): Y713 KKDtEtVysEVRKAV (in vitro)
- PLCG2 (phospholipase C gamma 2): Y753 ERDINSLyDVsRMyV (in vitro); Y1197 LESEEELySSCRQLR (in vitro); Y759 LyDVsRMyVDPsEIN (in vitro); Y1217 LNNQLFLyDtHQNLR (in vitro)
- PPP2CA (protein phosphatase 2 catalytic subunit alpha): Y307 VTRRtPDyFl_____ (in vitro)
- PRDX1 (peroxiredoxin 1): Y194 DVQkSkEyFskQK__ in 1-cysPrx_C (in vitro)
- PRKCQ (protein kinase C theta): Y90 SETTVELySLAERCR (in vivo and in vitro)
- PTEN (phosphatase and tensin homolog): Y240 RREDKFMyFEFPQPL in PTEN_C2 (in vivo); Y315 RADNDKEyLVLtLtK in PTEN_C2 (in vivo)
- PTPN6 (protein tyrosine phosphatase non-receptor type 6): Y564 sKHkEDVyENLHTkN (in vivo and in vitro); Y536 QkGQEsEyGNItyPP (in vitro)
- SENP1 (SUMO specific peptidase 1): Y270 EQLSHSVySLSSYTP (in vivo)
- SH2D2A (SH2 domain containing 2A): Y280 PKPSNPIyNEPDEPI (in vitro); Y305 GEAPsNIyVEVEDEG (in vitro); Y260 PQLPPEVytIPVPRH (in vitro); Y290 PDEPIAFyAMGrGsP (in vitro)
- SHC1 (SHC adaptor protein 1): Y239 EEPPDHQyyNDFPGK (in vivo); Y240 EPPDHQyyNDFPGKE (in vivo); Y317 ELFDDPSyVNVQNLD (in vivo)
- SIGLEC10 (sialic acid binding Ig like lectin 10): Y597 RHstILDyINVVPTA (in vitro); Y667 ESQEELHyATLNFPG (in vitro); Y691 PKGTQADyAEVKFQ_ (in vitro)
- SLAMF1 (signaling lymphocytic activation molecule family member 1): Y307 QDPCTTIyVAATEPV (in vivo)
- SLC25A4 (solute carrier family 25 member 4): Y195 RAAyFGVyDtAkGML in TM; Mito_carr (in vitro)
- SOCS3 (suppressor of cytokine signaling 3): Y221 IREFLDQyDAPL___ (in vitro); Y204 VNGHLDSyEkVTQLP (in vitro)
- SSBP3 (single stranded DNA binding protein 3): Y25 EkLALyVyEYLLHVG (in vivo); Y23 AREkLALyVyEYLLH (in vivo)
- STAP2 (signal transducing adaptor family member 2): Y250 PFLLDEDyEKVLGyV (in vivo)
- STAT2 (signal transducer and activator of transcription 2): Y690 NLQERRKyLKHRLIV (in vitro)
- STAT5A (signal transducer and activator of transcription 5A): Y694 LAkAVDGyVkPQIkQ (in vivo)
- TBK1 (TANK binding kinase 1): Y354 SSNQELIyEGRRLVL in TBK1_ULD (in vivo); Y394 LNTIGLIyEkISLPk in TBK1_ULD (in vivo)
- THEMIS (thymocyte selection associated): Y429 EAALLPLyMEGGFVE in CABIT (in vitro); Y540 EEITEEQyyMMRRYE (in vivo and in vitro); Y95 IVADkTPyLTMEEIT in CABIT (in vitro); Y541 EITEEQyyMMRRYES (in vivo and in vitro); Y174 LsQEGEFyECEDERI in CABIT (in vitro); Y353 PREFPTAyDLEIAkS in CABIT (in vitro)
- TIGIT (T cell immunoreceptor with Ig and ITIM domains): Y225 DCAELHDyFNVLSYR (in vivo)
- VAV1 (vav guanine nucleotide exchange factor 1): Y142 SVGDEDIySGLSDQI (in vitro); Y174 EAEGDEIyEDLMRsE (in vitro); Y160 VEEDEDLyDCVENEE (in vitro)
- WAS (WASP actin nucleation promoting factor): Y291 AEtsKLIyDFIEDQG in PBD (in vitro)
- ZAP70 (zeta chain of T cell receptor associated protein kinase 70): Y315 MPMDtsVyEsPysDP (in vitro); Y474 VLLVNRHyAkISDFG in PK_Tyr_Ser-Thr (in vitro); Y319 tsVyEsPysDPEELk (in vivo and in vitro); Y69 ERQLNGTyAIAGGkA in SH2 (in vitro); Y493 LGADDsyytARsAGk in PK_Tyr_Ser-Thr (in vivo and in vitro); Y178 EEAERkLysGAQTDG in SH2 (in vitro); Y492 ALGADDsyytARsAG in PK_Tyr_Ser-Thr (in vivo and in vitro); Y126 RDAMVRDyVRQTWkL (in vitro); Y292 DtLNsDGytPEPARI (in vitro); Y493 LGADDsyytARsAGk in PK_Tyr_Ser-Thr (in vivo and in vitro, mouse kinase); Y492 ALGADDsyytARsAG in PK_Tyr_Ser-Thr (in vivo and in vitro, mouse kinase)
